Acetone
organism not stated, Comparative Toxicogenomics Database, MeSH D000096

Acetone results in increased activity of protein:
- CYP2E1 (PMID 8560479)
